Reaction: Gallate <-> CO2 + 1,2,3-Trihydroxybenzene (SABIO-RK)
Pathways: Aminobenzoate degradation; Microbial metabolism in diverse environments
KEGG Reaction: R03247